Inorganic Ion Transport and Metabolism in Staphylococcus aureus subsp. aureus USA300_TCH1516
Subsystem of iYS854, a genome-scale metabolic model of Staphylococcus aureus subsp. aureus USA300_TCH1516. It holds 24 reactions and 28 genes.

- Allophanate + H2O + 3 H+ => 2 CO2 + 2 Ammonium in the cytosol. Allophanate hydrolase (EC 3.5.1.54), encoded by (USA300HOU_RS08570 or USA300HOU_RS03870) and (USA300HOU_RS08565 or USA300HOU_RS03875).
- 2 Farnesyl diphosphate <=> Diphosphate + Presqualene diphosphate in the cytosol. Presqualene-diphosphate synthase (EC 2.5.1.103, 2.5.1.96, 2.5.1.21), encoded by USA300HOU_RS13905.
- Presqualene diphosphate => 15-cis-4,4'-diapophytoene + Diphosphate in the cytosol. Dehydrosqualene synthase, encoded by USA300HOU_RS13905.
- 15-cis-4,4'-diapophytoene + FAD + H+ => All-trans-4,4'-diapophytofluene + FADH2 in the cytosol. Dehydrosqualene desaturase, encoded by USA300HOU_RS13900.
- All-trans-4,4'-diapophytofluene + FAD + H+ => All-trans-4,4'-diapo-zeta-carotene + FADH2 in the cytosol. Dehydrosqualene desaturase 2, encoded by USA300HOU_RS13900.
- All-trans-4,4'-diapo-zeta-carotene + FAD + H+ => All-trans-4,4'-diaponeurosporene + FADH2 in the cytosol. Dehydrosqualene desaturase 2, encoded by USA300HOU_RS13900.
- All-trans-4,4'-diaponeurosporene + FAD + O2 => 4,4'-diaponeurosporenal + FADH2 + H2O in the cytosol. Diaponeurosporene oxidase, encoded by USA300HOU_RS13915.
- 4,4'-diaponeurosporenal + H2O + NAD+ => 4,4'-diaponeurosporenoate + H+ + NADH in the cytosol. 4,4'-diaponeurosporen-aldehyde dehydrogenase, encoded by USA300HOU_RS10435.
- 4,4'-diaponeurosporenoate + D-Glucose + H+ => Glucosyl-4,4'-diaponeurosporenoate + H2O in the cytosol. 4,4'-diaponeurosporenoate glycosyltransferase, encoded by USA300HOU_RS13910.
- 12methedecACP c + Glucosyl-4,4'-diaponeurosporenoate => Acyl carrier protein + Staphyloxanthin; beta-D-glucopyranosyl 1-O-(4,4'-diaponeurosporen-4-oate)-6-O-(12-methyltetradecanoate) in the cytosol. Glycosyl-4,4'-diaponeurosporenoate acyltransferase, encoded by USA300HOU_RS13920.
- 7 H+ + 5 NADPH + 4 O2 + Protoheme => Formaldehyde + Fe2+ + 4 H2O + 5 NADP+ + 5-oxo-delta-bilirubin in the cytosol. Heme oxygenase, encoded by USA300HOU_RS05675 and USA300HOU_RS00880 and USA300HOU_RS12835.
- 4 Fe2+ + 4 H+ + O2 => 4 Iron (Fe3+) + 2 H2O in the cytosol. Ferroxidase (EC 1.16.3.1), encoded by USA300HOU_RS11550.
- 4 Fe2+ + 6 H2O + O2 => 4 [FeO(OH)] monomer + 8 H+ in the cytosol. Ferritin iron-storage complex, encoded by USA300HOU_RS10275.
- 5 H+ + 3 NADH + Nitrite => 2 H2O + 3 NAD+ + Ammonium in the cytosol. Nitrite Reductase (NADH) (EC 1.7.1.4, 1.7.1.15), encoded by USA300HOU_RS12970 and USA300HOU_RS12975.
- 5 H+ + 3 NADPH + Nitrite => 2 H2O + 3 NADP+ + Ammonium in the cytosol. Nitrite Reductase (NADPH) (EC 1.7.1.4), encoded by USA300HOU_RS12970 and USA300HOU_RS12975.
- 4 H+ + 3 NADH + Nitrite => H2O + 3 NAD+ + Ammonium hydroxide in the cytosol. Nitrite reductase (NADH), encoded by USA300HOU_RS12975 and USA300HOU_RS12970.
- H+ + Ammonium hydroxide <=> H2O + Ammonium in the cytosol. NH4OH dissociation, no gene assigned.
- 4 H+ + 3 NADPH + Nitrite => H2O + 3 NADP+ + Ammonium hydroxide in the cytosol. Nitrite reductase (NADPH) (EC 1.7.1.4), encoded by USA300HOU_RS12975 and USA300HOU_RS12970.
- H2O + 2 H+ + Urea => CO2 + 2 Ammonium in the cytosol. Urease (EC 3.5.1.5), encoded by (USA300HOU_RS12405 and USA300HOU_RS12410 and ureE [USA300HOU_RS12395] and USA300HOU_RS12400) or (USA300HOU_RS12380 and USA300HOU_RS12385 and USA300HOU_RS12390).
- L-Arginine + NADPH + O2 => H2O + NADP+ + N-(omega)-Hydroxyarginine in the cytosol. Nitric Oxide Synthase (intermediate forming), encoded by USA300HOU_RS10395.
- NADPH + 2 N-(omega)-Hydroxyarginine + O2 <=> 2 L-Citrulline + 3 H+ + NADP+ + 2 Nitric oxide in the cytosol. N-omega-Hydroxyarginine NADPH oxygen oxidoreductase, encoded by USA300HOU_RS10395.
- NADH + 2 Nitric oxide + 2 O2 => H+ + NAD+ + 2 Nitrate in the cytosol. Nitric oxide dioxygenase (EC 1.14.12.17), encoded by USA300HOU_RS01235.
- NADPH + 2 Nitric oxide + 2 O2 => H+ + NADP+ + 2 Nitrate in the cytosol. Nitric oxide dioxygenase (EC 1.14.12.17), encoded by USA300HOU_RS01235.
- 2 ATP + 2 Citrate + 3 H+ + Ornithine => 2 AMP + 2 Diphosphate + Staphyloferrin A in the cytosol. Staphyloferrin A synthase, encoded by USA300HOU_RS11810 and USA300HOU_RS11800.

Genes: USA300HOU_RS08570, USA300HOU_RS03870, USA300HOU_RS08565, USA300HOU_RS03875, USA300HOU_RS13900, USA300HOU_RS13905, USA300HOU_RS10435, USA300HOU_RS13920, USA300HOU_RS13910, USA300HOU_RS13915, USA300HOU_RS11550, USA300HOU_RS10275, USA300HOU_RS05675, USA300HOU_RS00880, USA300HOU_RS12835, USA300HOU_RS01235, USA300HOU_RS12970, USA300HOU_RS12975, USA300HOU_RS12405, USA300HOU_RS12410, ureE, USA300HOU_RS12400, USA300HOU_RS12380, USA300HOU_RS12385, USA300HOU_RS12390, USA300HOU_RS10395, USA300HOU_RS11810, USA300HOU_RS11800